Model outlining the LDCV/nuclear signaling pathway in which PAM and Uhmk1 participate
Signaling from the Secretory Granule to the Nucleus: Uhmk1 and PAM. Victor P. Francone, et al. Mol Endocrinol. 2010 Aug;24(8):1543-1558. PMC2940467, F10

Model outlining the LDCV/nuclear signaling pathway in which PAM and Uhmk1 participate. Under basal conditions, the Uhmk1 site in the CD of PAM (Ser949) is phosphorylated, expediting PAM entry into LDCVs; late stages in the endocytic trafficking of PAM require both phosphorylation and dephosphorylation at this site (,). The endoproteolytic cleavage that releases sf-CD is diminished in PAM with a phosphomimetic mutation at Ser949. In addition, Uhmk1 phosphorylation at this site reduces PAM-CD accumulation in the nucleus. Nuclear PAM-CD, acting through pathways that remain to be described, alters the expression of a limited subset of genes, including Aqp1, which is known to affect LDCV metabolism. In the nucleus, Uhmk1, which interacts with nuclear binding sites, can phosphorylate PAM-CD, leading to nuclear exit and rapid proteasomal degradation. PAM-1 with the phosphomimetic Asp949 mutation fails to traverse the endocytic compartment normally, fails to alter cytoskeletal organization or regulated secretion, and fails to generate sf-CD efficiently. Uhmk1 opposes many of the regulatory effects of PAM on LDCV metabolism; the factors that control Uhmk1 localization are unknown. P, Phosphorylation; SG, secretory granule.
